Organism: Thermus thermophilus

Sub-pathway: succinate from succinyl-CoA (ligase route)
Step 1 of 1: Succinate--CoA ligase [GDP-forming] subunit beta, gene sucC, UniProt P25126, EC 6.2.1.4
  succinyl-CoA + GDP + phosphate => GTP + succinate + CoA [RHEA:22120] PMID:22751660
  succinyl-CoA + ADP + phosphate => succinate + ATP + CoA [RHEA:17661] PMID:22751660
  Cofactors: Mg(2+)
  Function: Succinyl-CoA synthetase functions in the citric acid cycle (TCA), coupling the hydrolysis of succinyl-CoA to the synthesis of either ATP or GTP and thus represents the only step of substrate-level phosphorylation in the TCA. The beta subunit provides nucleotide specificity of the enzyme and binds the substrate succinate, while the binding sites for coenzyme A and phosphate are found in the alpha subunit (By similarity). Can use either ATP or GTP, but prefers GTP (PubMed:22751660).
  Evidence for the pathway: curator inference (PMID:22751660)
Step 1 of 1: Succinate--CoA ligase [GDP-forming] subunit alpha, gene sucD, UniProt P09143, EC 6.2.1.4
  succinyl-CoA + GDP + phosphate => GTP + succinate + CoA [RHEA:22120] PMID:22751660
  succinyl-CoA + ADP + phosphate => succinate + ATP + CoA [RHEA:17661] PMID:22751660
  Evidence for the pathway: curator inference (PMID:22751660)

Pathway: tricarboxylic acid cycle (carbohydrate metabolism) in Thermus thermophilus.
